Aldehyde oxidase

Organism: not recorded

Subunits:
Aldehyde oxidase 6 (aox6, UniProt F1Q5R8)
Aldehyde oxidase 5 (aox5, UniProt M1ZMM0)

Reactions catalysed:
Pyridoxal + Oxygen + Water => 4-Pyridoxic acid + Hydrogen peroxide
1-Methylnicotinamide + Oxygen + Water => N1-Methyl-2-pyridone-5-carboxamide + Hydrogen peroxide + Hydrogen Ion
1-Methylnicotinamide + Oxygen + Water => N1-Methyl-4-pyridone-3-carboxamide + Hydrogen peroxide + Hydrogen Ion
Gentisate aldehyde + Oxygen + Water => Gentisic acid + Hydrogen peroxide